Organism: Shewanella loihica (strain ATCC BAA-1088 / PV-4)

Sub-pathway: alpha-ribazole from 5,6-dimethylbenzimidazole
Step 1 of 2: Nicotinate-nucleotide--dimethylbenzimidazole phosphoribosyltransferase, gene cobT (Shew_0714), UniProt A3QAT8, EC 2.4.2.21
  5,6-dimethylbenzimidazole + nicotinate beta-D-ribonucleotide = alpha-ribazole 5'-phosphate + nicotinate + H(+) [RHEA:11196]
  Function: Catalyzes the synthesis of alpha-ribazole-5'-phosphate from nicotinate mononucleotide (NAMN) and 5,6-dimethylbenzimidazole (DMB).
  Evidence for the pathway: by sequence model

Pathway: alpha-ribazole biosynthesis (nucleoside biosynthesis) in Shewanella loihica (strain ATCC BAA-1088 / PV-4).
